Supraphysiological GTP abundance promotes metastasis through the activation of RHO-family GTPases
Nucleotide metabolism: a pan-cancer metabolic dependency. Nicholas J. Mullen, et al. Nat Rev Cancer. 2023 Mar 27 :1-20. PMC10041518, F4

Small GTPase proteins of the RHO family support multiple behaviours necessary for metastasis, including extracellular matrix (ECM) degradation, basement membrane invasion and cell migration. These proteins are active in their GTP-bound state and inactivated by hydrolysis of bound GTP to GDP. Reactivation is catalysed by guanine nucleotide exchange factors (GEFs), which replace bound GDP with a new molecule of GTP. Depletion of GTP by genetic or pharmacological inhibition of inosine monophosphate (IMP) dehydrogenases 1 and 2 (IMPDH1/2) or GMP synthase (GMPS), or by overexpression of GMP reductase (GMPR), inhibits RHO-family GTPase activity by decreasing the GTP-bound fraction and blocks cancer metastasis in various animal models. GOF-mut-p53, gain-of-function mutant p53; MPA, mycophenolic acid; PRPP, phosphoribosyl pyrophosphate; PurDNP, purine de novo pathway; XMP, xanthine monophosphate.

Text mining of the figure suggests these Homo sapiens genes: IMPDH2, IMPDH1, GMPR, RHO, CDC42, GMPS
